# HAS2
Organism: Homo sapiens
Protein name: Hyaluronan synthase 2

Receptors in cell-cell communication lists:
CD44 (CD44 antigen): listed by Baccin 2019 (via LIANA), CellTalkDB, EMBRACE (via LIANA), HPMR (via LIANA), LIANA consensus, LRdb, NicheNet v1, NicheNet v2, OmniPath ligrecextra, Ramilowski 2015, Raredon 2019, connectomeDB2020, iTALK; plasma membrane ligand; literature supported; stimulation; Matrix (assorted); PMID 1694723
HMMR (Hyaluronan mediated motility receptor): listed by Baccin 2019 (via LIANA), CellTalkDB, Cellinker (via LIANA), EMBRACE (via LIANA), HPMR (via LIANA), LIANA consensus, LRdb, NicheNet v1, NicheNet v2, OmniPath ligrecextra, Ramilowski 2015, connectomeDB2020, iTALK; plasma membrane ligand; literature supported; stimulation; PMID 1376732
CD44+ERBB2+EZR: listed by Cellinker (via LIANA)
ERBB2 (Receptor tyrosine-protein kinase erbB-2): listed by NicheNet v2
EZR (Ezrin): listed by NicheNet v2